EC 3.4.17.8: muramoylpentapeptide carboxypeptidase

Other names: carboxypeptidase D-alanyl-D-alanine; D-alanine carboxypeptidase; D-alanine-D-alanine-carboxypeptidase; D-alanyl-D-alanine carboxypeptidase; D-alanyl-D-alanine peptidase; DD-carboxypeptidase; DD-peptidase; PBP5; penicillin binding protein 5; UDP-N-acetylmuramoyl-tetrapeptidyl-D-alanine alanine-hydrolase
Class: Hydrolases (EC 3.-.-.-) > Acting on peptide bonds (peptidases) (EC 3.4.-.-) > Metallocarboxypeptidases (EC 3.4.17.-)
Reaction catalysed:
- UDP-N-acetyl-alpha-D-muramoyl-L-alanyl-gamma-D-glutamyl-meso-2,6-diaminopimeloyl-D-alanyl-D-alanine + H2O = UDP-N-acetyl-alpha-D-muramoyl-L-alanyl-gamma-D-glutamyl-meso-2,6-diaminoheptanedioyl-D-alanine + D-alanine
Rhea reactions: UDP-N-acetyl-alpha-D-muramoyl-L-alanyl-gamma-D-glutamyl-meso-2,6-diaminopimeloyl-D-alanyl-D-alanine + H2O = UDP-N-acetyl-alpha-D-muramoyl-L-alanyl-gamma-D-glutamyl-meso-2,6-diaminoheptanedioyl-D-alanine + D-alanine (RHEA:82555); N-acetyl-D-muramoyl-L-alanyl-gamma-D-glutamyl-meso-2,6-diaminoheptanedioyl-D-alanyl-D-alanine + H2O = N-acetyl-D-muramoyl-L-alanyl-gamma-D-glutamyl-meso-2,6-diaminoheptanedioyl-D-alanine + D-alanine (RHEA:83259); N-acetyl-beta-D-glucosaminyl-N-acetyl-D-muramoyl-L-alanyl-gamma-D-glutamyl-meso-2,6-diaminoheptanedioyl-D-alanyl-D-alanine + H2O = N-acetyl-D-glucosaminyl-N-acetylmuramoyl-L-alanyl-meso-2,6-diaminoheptanedioyl-D-alanine + D-alanine (RHEA:83263)
Comments:
- Does not cleave the C-terminal D-alanine from the product of the above reaction, UDP-N-acetyl-muramoyl-L-alanyl-gamma-D-glutamyl-6-carboxy-L-lysyl-D-alanine.
- Competitively inhibited by penicillins and cephalosporins.
- Belongs to peptidase family M15.
- Formerly EC 3.4.12.6.
